GLI2
Type: protein
Organism: Homo sapiens
Identifier: P10070
Protein name: Transcription activator GLI2

Curated causal relations that act on it:
- SHH (Sonic hedgehog protein) up-regulates the activity of GLI2 (indirect).
  Evidence (PMID 16880529; Homo sapiens, osteoblast): Finally, Sonic hedgehog (Shh) stimulates BMP-2 promoter activity and osteoblast differentiation, and the effects of Shh are mediated by Gli2.
- SOX17 (Transcription factor SOX-17) up-regulates GLI2 (indirect).
  Evidence (PMID 33083751; Mus musculus): Sox17 ablation lowered endogenous Gli2 and Olig2+ cells
- KIF7 (Kinesin-like protein KIF7) stabilizes GLI2 by binding.
  Evidence (PMID 19549984; Homo sapiens): Kif7 physically interacted with Gli transcription factors and controlled their proteolysis and stability, and acted both positively and negatively in Hh signaling.
- SUFU (Suppressor of fused homolog) stabilizes GLI2 by binding.
  Evidence (PMID 20463034; Homo sapiens, HEK-293 cell): We show that loss of suppressor of fused (Sufu; an inhibitory effector for Gli proteins) results in destabilization of Gli2 and Gli3 full-length activators but not of their C-terminally processed repressors, whereas overexpression of Sufu stabilizes them.
- CSNK1A1L (Casein kinase I isoform alpha-like) up-regulates GLI2 by phosphorylation.
  Evidence (PMID 16481469; Homo sapiens): Gli2 is phosphorylated by gsk3 and ck1 for the fbxw11 (betatrcp2)-mediated degradation ci is phosphorylated by pka at multiple sites priming phosphorylation by both gsk3 and cki, leading to partial proteolysis. The pka, gsk3, and cki sites are conserved in gli2 and gli3, vertebrate homologs of ci that are similarly processed
  Evidence (PMID 18698484; Homo sapiens): Gli2 is phosphorylated by gsk3 and ck1 for the fbxw11 (betatrcp2)-mediated degradation ci is phosphorylated by pka at multiple sites priming phosphorylation by both gsk3 and cki, leading to partial proteolysis. The pka, gsk3, and cki sites are conserved in gli2 and gli3, vertebrate homologs of ci that are similarly processed
- ULK3 (Serine/threonine-protein kinase ULK3) up-regulates the activity of GLI2 by phosphorylation.
  Evidence (PMID 19878745; Homo sapiens, HEK-293 cell): We show that ULK3 is able to phosphorylate three mammalian GLI proteins in vitro
- CXCL1 (Growth-regulated alpha protein) increases the expression of GLI2 by transcriptional regulation (indirect).
  Evidence (PMID 16885213; Homo sapiens): The data suggest that smo is in fact the source of two signals relevant to the activation of gli: one involving g(i) and the other involving events at smo's c-tail independent of g(i).
- RXRG (Retinoic acid receptor RXR-gamma) up-regulates the quantity of GLI2 by transcriptional regulation (indirect).
  Evidence (PMID 31390799): Despite RXRγ being heavily down-regulated upon silencing (average silencing was about 80%), the reduction in Gli2 expression levels was statistically significant only for Clobetasol-treated but not for Gefitinib-treated cells.
- 2-[[3-[[2-(dimethylamino)phenyl]methyl]-2-pyridin-4-yl-1,3-diazinan-1-yl]methyl]-N,N-dimethylaniline (small molecule) down-regulates GLI2 by chemical inhibition.
  Evidence (PMID 17494766; Homo sapiens, breast cancer cell, prostate gland cancer cell): Gant61 was able to efficiently block gli1 as well as gli2-induced transcription
- 4-(2,4,5-tripyridin-4-yl-3-thiophenyl)pyridine (small molecule) down-regulates GLI2 by chemical inhibition.
  Evidence (PMID 19860666; Homo sapiens, breast cancer cell, lung cancer cell): Both molecules gant58 and gant61 were capable of interfering with gli1 as well as gli2-mediated transcription in a dose-dependent manner
- CSNK1A1 (Casein kinase I isoform alpha) down-regulates GLI2 by phosphorylation.
  Evidence (PMID 17419683; Homo sapiens): In the absence of hedgehog signaling, gli1 is transcriptionally repressed, gli2 is phosphorylated by gsk3 and ck1 for the fbxw11 (betatrcp2)-mediated degradation, and gli3 is processed to a cleaved repressor.
  Evidence (PMID 16611981; Homo sapiens): Gli2 can also be phosphorylated directly by ck-1 at the non-optimal sites
- DYRK2 (Dual specificity tyrosine-phosphorylation-regulated kinase 2) destabilizes GLI2 by phosphorylation.
  Evidence (PMID 18455992; Homo sapiens): DYRK2 directly phosphorylated Gli2 sequences and resulted in the loss of coexpressed GLI proteins, indicating that DYRK2 acts by inducing the phosphorylation and degradation of GLI proteins via the ubiquitin and proteasome pathway.
- GSK3B (Glycogen synthase kinase-3 beta) destabilizes GLI2 by phosphorylation at Ser832 (GISPYFSsRRSSEAS), Ser820 (VSSAYTVsRRSSGIS), Ser863 (DPISTDAsRRSSEAS).
  Evidence (PMID 16611981; Homo sapiens, HEK-293 cell): The degradation of Gli2 requires the phosphorylation of a cluster of numerous serine residues in its carboxyl terminus by protein kinase A and subsequently by casein kinase 1 and glycogen synthase kinase 3.
- PRKACA (cAMP-dependent protein kinase catalytic subunit alpha) down-regulates GLI2 by phosphorylation.
  Evidence (PMID 16885213; Homo sapiens): In the absence of hh ligands, cubitus interruptus (in drosophila) and gli2 and gli3 (in vertebrates) are phosphorylated by protein kinase a and glycogen synthase kinase-3beta and are proteolytically processed in vertebrates, pka-mediated phosphorylation of gli2 and gli3 initiates a phosphorylation cascade that leads to processing into repressors of transcription or frank degradation
  Evidence (PMID 17419683; Homo sapiens): In the absence of hh ligands, cubitus interruptus (in drosophila) and gli2 and gli3 (in vertebrates) are phosphorylated by protein kinase a and glycogen synthase kinase-3beta and are proteolytically processed in vertebrates, pka-mediated phosphorylation of gli2 and gli3 initiates a phosphorylation cascade that leads to processing into repressors of transcription or frank degradation
- PRKACA (cAMP-dependent protein kinase catalytic subunit alpha) destabilizes GLI2 by phosphorylation.
  Evidence (PMID 19056373; Homo sapiens): These results indicate that phosphorylation of Gli2 by PKA induces Gli2 processing and destabilization
- SUFU (Suppressor of fused homolog) down-regulates the activity of GLI2 by relocalization.
  Evidence (PMID 16316410; Mus musculus): We demonstrate here that Su(fu) prevents the nuclear accumulation of Gli1 and Gli2 through multiple mechanisms
- BTRC (F-box/WD repeat-containing protein 1A) destabilizes GLI2 by ubiquitination.
  Evidence (PMID 16611981; Mus musculus, MEF cell; The interaction between BTRC and Gli2 occur whne Gli2 is phosphorilated.): The phosphorylated gli2 protein interacts with beta-trcp, and is ubiquitinated and degraded by the proteasome
- SPOP (Speckle-type POZ protein) down-regulates the quantity of GLI2 by ubiquitination.
  Evidence (PMID 20463034; Homo sapiens, HEK-293 cell): RNAi knockdown of Spop (a substrate-binding adaptor for the cullin3-based ubiquitin E3 ligase) in Sufu mutant mouse embryonic fibroblasts (MEFs) can restore the levels of Gli2 and Gli3 full-length proteins